MNXR114121: 3'-phosphoadenylyl-sulfate:1-alkyl-2-acyl-3-beta-galactosyl-sn-glycerol 3'-sulfotransferase

Reaction: adenosine 3',5'-bisphosphate + H(+) + a 1-O-alkyl-2-acyl-3-(beta-D-3-sulfogalactosyl)-sn-glycerol = 3'-phosphoadenylyl sulfate + a 1-O-alkyl-2-acyl-3-O-(beta-D-galactosyl)-sn-glycerol
Mass and charge balanced.
Compounds:
- adenosine 3',5'-bisphosphate (MNXM1103458; chebi:58343), C10H11N5O10P2, charge -4, SMILES NC1=NC=NC2=C1N=CN2[C@@H]1O[C@H](COP(=O)([O-])[O-])[C@@H](OP(=O)([O-])[O-])[C@H]1O
- H(+) (MNXM1; mnx:PROTON), H, charge 1, SMILES [H+]
- a 1-O-alkyl-2-acyl-3-(beta-D-3-sulfogalactosyl)-sn-glycerol (MNXM728833; chebi:78429), C10H15O12S*2, charge -1, SMILES [*]OC[C@H](CO[C@@H]1O[C@H](CO)[C@H](O)[C@H](OS(=O)(=O)[O-])[C@H]1O)OC([*])=O
- 3'-phosphoadenylyl sulfate (MNXM1104555; chebi:58339), C10H11N5O13P2S, charge -4, SMILES NC1=NC=NC2=C1N=CN2[C@@H]1O[C@H](COP(=O)([O-])OS(=O)(=O)[O-])[C@@H](OP(=O)([O-])[O-])[C@H]1O
- a 1-O-alkyl-2-acyl-3-O-(beta-D-galactosyl)-sn-glycerol (MNXM728789; chebi:78428), C10H16O9*2, charge 0, SMILES [*]OC[C@H](CO[C@@H]1O[C@H](CO)[C@H](O)[C@H](O)[C@H]1O)OC([*])=O
EC numbers: 2.8.2.11 (galactosylceramide sulfotransferase)

The same reaction in each source database:
- KEGG R10805 (3'-phosphoadenylyl-sulfate:1-alkyl-2-acyl-3-beta-galactosyl-sn-glycerol 3'-sulfotransferase): 3'-Phosphoadenylyl sulfate + Galactosyl-1-alkyl-2-acylglycerol <=> Adenosine 3',5'-bisphosphate + Seminolipid
- Rhea 41744: a 1-O-alkyl-2-acyl-3-O-(beta-D-galactosyl)-sn-glycerol + 3'-phosphoadenylyl sulfate = a 1-O-alkyl-2-acyl-3-(beta-D-3-sulfogalactosyl)-sn-glycerol + adenosine 3',5'-bisphosphate + H(+)
- ModelSEED rxn43669: 3-phosphoadenylylsulfate + 1-Alkyl-2-acyl-3D-galactosyl-sn-glycerol = Adenosine 3-5-bisphosphate + H+ + Seminolipids
